Bumetanide
Mus musculus, Comparative Toxicogenomics Database, MeSH D002034

Bumetanide results in increased expression of mRNA:
- Ptgs1, REN (PMID 14504926)

Bumetanide results in decreased activity of protein:
- Slc12a7 (PMID 10913127)

Interactions in context:
- Bumetanide inhibits the reaction [SLC12A2 gene mutant form promotes the reaction [Glucose results in increased secretion of INS1 protein]] (PMID 22872759)
- SLC12A2 results in increased susceptibility to Bumetanide (PMID 17259435)

Effects on cell and tissue processes:
- Bumetanide results in decreased inorganic cation transmembrane transport, in Kidney, Epithelial Cells, Cell Line (PMID 12582005)
- [Bumetanide results in decreased inorganic cation transmembrane transport] which results in decreased uptake of Rubidium, in Kidney, Epithelial Cells, Cell Line (PMID 12582005)
- 3-(2-hydroxy-4-(1,1-dimethylheptyl)phenyl)-4-(3-hydroxypropyl)cyclohexanol inhibits the reaction [Bumetanide inhibits the reaction [Sodium results in increased sodium ion import across plasma membrane]], in Kidney Tubules, Cells (PMID 33087396)
- Bumetanide inhibits the reaction [Ouabain promotes the reaction [Sodium results in increased sodium ion import across plasma membrane]], in Kidney Tubules, Cells (PMID 33087396)
- Bumetanide inhibits the reaction [Sodium results in increased sodium ion import across plasma membrane], in Kidney Tubules, Cells (PMID 33087396)
- Bumetanide inhibits the reaction [Nicotine results in increased transepithelial transport], in Trachea, Epithelium (PMID 21852683)
- Bumetanide inhibits the reaction [[Nicotine results in increased transepithelial transport] which results in increased transport of Chlorides], in Trachea, Epithelium (PMID 21852683)
- Bumetanide inhibits the reaction [[Nicotine results in increased transepithelial transport] which results in increased transport of Potassium], in Trachea, Epithelium (PMID 21852683)
